MNXR186768: reaction in the MetaNetX namespace

Reaction: L-alanyl-AmbE + L-alanyl-L-glutamyl-[AmbE non-ribosomal peptide synthase] = ACP
Not balanced or not checked.
Compounds:
- L-alanyl-AmbE (MNXM1091363; seedM:cpd36075), C17H32N4O9PS*2, charge 1, SMILES [*][NH2+][C@@H](COP(=O)([O-])OCC(C)(C)[C@@H](O)C(=O)NCCC(=O)NCCSC(=O)[C@H](C)[NH3+])C([*])=O
- L-alanyl-L-glutamyl-[AmbE non-ribosomal peptide synthase] (MNXM743907; metacycM:L-alanyl-L-glutamyl-AmbE), C22H37N5O12PS*2, charge -1, SMILES [*]N[C@@H](COP(=O)([O-])OCC(C)(C)[C@@H](O)C(=O)NCCC(=O)NCCSC(=O)[C@H](C)NC(=O)[C@@H]([NH3+])CCC(=O)[O-])C([*])=O
- ACP (MNXM740696; seedM:cpd11493)

The same reaction in each source database:
- ModelSEED rxn46255: L-alanyl-AmbE + L-alanyl-L-glutamyl-AmbE = H+ + ACP
